Reaction: beta-Carotene + Oxygen + Reduced acceptor <=> beta-Carotene-15,15'-epoxide + H2O + Acceptor
KEGG reaction R10083

[Equation]
beta-Carotene + Oxygen + Reduced acceptor <=> beta-Carotene-15,15'-epoxide + H2O + Acceptor

[Orthologs]
* beta-carotene 15,15'-dioxygenase (BCMO1, BCDO1, K00515): human BCO1

[Comment]
* first step of three-step reaction (see R00032, R10083+R10084+R10085)
